1 reaction in ModelSEED biochemistry, ordered through shared intermediates.

1. rxn00175 | Acetate:CoA ligase (AMP-forming) | ATP + CoA + Acetate <=> PPi + AMP + Acetyl-CoA | EC 6.2.1.1; dG'0 -1.4 +/- 0.5 kcal/mol (openTECR)

These steps belong to the MetaCyc pathway acetate conversion to acetyl-CoA.
Classes: Ethanol Degradation; Alcohol Degradation; Terpenoid Degradation; Carboxylate Degradation; Generation of Precursor Metabolite and Energy; Secondary Metabolite Degradation; Degradation/Utilization/Assimilation
Contained in: superpathway of acetate utilization and formation; ethanol degradation IV; ethanol degradation II; ethanol degradation III; chitin degradation to ethanol; cis-genanyl-CoA degradation